Pathway: L-threonine degradation via oxydo-reductase pathway
Organism: Bos taurus (Bovine)

Class: Amino-acid degradation

Sub-pathway: glycine from L-threonine
Step 1 of 2: L-threonine 3-dehydrogenase, mitochondrial, gene TDH, UniProt Q2KIR8, EC 1.1.1.103
  L-threonine + NAD(+) = (2S)-2-amino-3-oxobutanoate + NADH + H(+) [RHEA:13161]
  Location: Mitochondrion
  Evidence for the pathway: by similarity
Step 2 of 2: 2-amino-3-ketobutyrate coenzyme A ligase, mitochondrial, gene GCAT, UniProt Q0P5L8, EC 2.3.1.29
  (2S)-2-amino-3-oxobutanoate + CoA => glycine + acetyl-CoA [RHEA:20736] PMID:8307963
  Cofactors: pyridoxal 5'-phosphate
  Location: Mitochondrion. Nucleus
